Asb13: innate immunity interactions
Curated in InnateDB. Organism: Mus musculus.

- Complex of 291 interactors (physical association; G3bp1 rna, Mug1 rna, Sepsecs rna, Kif24 rna, Rtn3 rna, Tmem210 rna, Bpifb5 rna, Bcas1 rna, Mamld1 rna, 4933411K16Rik rna, Mfge8 rna, Tead3 rna, Cope rna, P4htm rna, Dnttip1 rna, Rab11fip2 rna, Dnajc10 rna, Src rna, Fbxo28 rna, Fstl4 rna, Mrpl15 rna, Zc3h10 rna, Mob3b rna, Mt4 rna, Bdkrb1 rna, Hmox1 rna, 6030452D12Rik rna, Ubr3 rna, Ikbke rna, Ctnna1 rna, Dcaf7 rna, Kndc1 rna, Camk1g rna, Dcaf5 rna, Hira rna, Ranbp2 rna, Kpnb1 rna, Mink1 rna, BC025446 rna, 1700019G17Rik rna, Ddx17 rna, Taar9 rna, Pgf rna, Mapk8ip2 rna, Rps2 rna, Slc25a4 rna, Chid1 rna, Slc25a1 rna, Pycrl rna, Tmprss3 rna, Gm6460 rna, Draxin rna, Tnxb rna, Fus rna, Rangap1 rna, Stk17b rna, Gtpbp6 rna, Fgfr4 rna, Miox rna, 2310061C15Rik rna, Tnrc6c rna, Nlrc5 rna, Epn1 rna, Dlst rna, Neu1 rna, Asb13 rna, Rere rna, Luc7l2 rna, Srsf1 rna, Ccnc rna, Ebf4 rna, Chd4 rna, Mknk2 rna, Hadh rna, Scarf2 rna, 2310036O22Rik rna, Acsf2 rna, Cxcr4 rna, Ddi2 rna, Mtch2 rna, Zfp692 rna, Ifngr2 rna, March6 rna, Rundc3a rna, Snhg3 rna, Kpna2 rna, Sox15 rna, BC005537 rna, Hdac10 rna, Pcsk7 rna, Npm3 rna, Pfkl rna, Gabarap rna, Serpina10 rna, Ddx51 rna, Sdk2 rna, Csnk1g2 rna, Pi4ka rna, Rnf115 rna, Sumo3 rna, Gnpat rna, Masp2 rna, Tbrg4 rna, Vamp2 rna, Sdf2l1 rna, Alg9 rna, Cth rna, Parvg rna, Tssk5 rna, Sh3rf1 rna, Zranb2 rna, Sec24c rna, Recql5 rna, Psmd6 rna, Parl rna, Rsl24d1 rna, Rnf5 rna, Mdn1 rna, Rab4b rna, Rexo1 rna, Thumpd3 rna, Atp13a2 rna, Pou2af1 rna, Timm23 rna, Chd3 rna, Tmbim6 rna, Ifrd2 rna, Srsf5 rna, Gnas rna, Smg5 rna, Hnrnpab rna, Mal rna, Pex19 rna, Srpr rna, Rnf4 rna, Olfr1163 rna, Traf2 rna, Bap1 rna, Aspa rna, Shisa5 rna, Acaca rna, Ddx50 rna, Olfr684 rna, Rbx1 rna, Coq6 rna, Dtnb rna, Eif4g1 rna, Morc2a rna, Opn5 rna, Anapc2 rna, Lrrc33 rna, Rabggtb rna, Pdia6 rna, Tcf3 rna, Glt8d1 rna, Wdr61 rna, Inhbb rna, Adnp2 rna, Ilf3 rna, Ubp1 rna, Ranbp3 rna, R3hdm1 rna, Mcm7 rna, Xrn2 rna, Hiat1 rna, Mcm4 rna, Pa2g4 rna, P2rx4 rna, Dand5 rna, Slc29a1 rna, Elovl1 rna, Ccna2 rna, Rbm38 rna, Dtymk rna, Appbp2 rna, ORF61 rna, Mef2d rna, Mkrn1 rna, Tkt rna, Ddx49 rna, Dgkz rna, Amy1 rna, Nat10 rna, Ankzf1 rna, Cabin1 rna, Ptp4a2 rna, Lactb2 rna, Pml rna, Imp3 rna, Polr2d rna, Bst2 rna, Emd rna, 2010204K13Rik rna, D4Wsu53e rna, Lrrc71 rna, Rcl1 rna, Arhgap23 rna, Ahcy rna, Bhlhe40 rna, Cyb5r1 rna, Bag3 rna, Ivns1abp rna, Lphn1 rna, Ak2 rna, Spcs3 rna, Tug1 rna, Nedd8 rna, B4galt1 rna, Pitpnm2 rna, 2410001C21Rik rna, Actc1 rna, Rasal1 rna, Rnf123 rna, TDPOZ1 rna, 1300001I01Rik rna, Xrcc6bp1 rna, Rer1 rna, Cyb5b rna, Pcnp rna, Stmn1 rna, Nup62 rna, Gna11 rna, Ncapd2 rna, Dpp7 rna, Vipas39 rna, Arfgap1 rna, Cd72 rna, Mll2 rna, Klhdc2 rna, Mll3 rna, Rmnd1 rna, 2810008D09Rik rna, Wdr77 rna, Slc35c2 rna, Tlk2 rna, Pdcd6 rna, Irf3 rna, Rgl2 rna, Rrnad1 rna, Clk1 rna, BC005624 rna, Zcchc17 rna, Fermt3 rna, Dync1li1 rna, Ing4 rna, Ace rna, Mettl22 rna, Tef rna, Dnaja3 rna, Pafah1b3 rna, Pdcd11 rna, Atp2a1 rna, Sall1 rna, Ctsa rna, Atg4d rna, Rbm6 rna, Slc25a12 rna, Psmb7 rna, Dctn2 rna, Ino80 rna, Chtop rna, Fbxl3 rna, Bmi1 rna, Csnk1d rna, Arl1 rna, Clcn4-2 rna, Tuba3a rna, Oxct1 rna, Trim25 rna, Tbc1d23 rna, Pnp rna, Mbtd1 rna, Trim11 rna, Akt3 rna, Kif1c rna, Prpsap1 rna, Smap2 rna, Larp1 rna, Olfr456 rna, Supt4h1 rna, Spata2 rna, Uhrf1bp1l rna, Sae1 rna). rna immunoprecipitation, B cell, spleen, PMID 23553835